Pathway figure: Toll, Imd and JAK-STAT immune signaling pathways
Paper: The Anopheles Innate Immune System in the Defense against Malaria Infection. April M. Clayton, et al. J Innate Immun. ;6(2):169-181. PMC3939431, F1

Caption: The Toll, Imd and JAK-STAT immune signaling pathways. Upon the recognition of bacteria or Plasmodium, the Toll pathway is stimulated by the binding of the ligand Spätzle with the Toll transmembrane receptor. This triggers a series of molecular events that culminate in the activation and translocation of Rel1 into the nucleus, upregulating the transcription of immune genes that are responsible for microbial killing. Numerous studies conducted in Anopheles have highlighted the Imd pathway as the most efficient immune pathway in the defense against the human malaria parasite, P. falciparum. The Imd pathway is stimulated when the transmembrane PGRP-LC receptor recognizes bacteria or Plasmodium. This leads to a signaling cascade that will result in the cleavage of Rel2-F and the translocation of active Rel2-S into the nucleus, upregulating the transcription of immune genes. The JAK-STAT immune signaling pathwayhas been implicated in antibacterial, antiviral and antiplasmodial defense in mosquitoes. The JAK-STAT pathway is initiated by the binding of the cytokine ligand UPD to the transmembrane receptor DOME. This then leads to the eventual nuclear translocation of STAT and transcriptional activation of immune effector genes.
